A compound

Properties:
  Formula: C4H9NO2S
  Exact mass: 135.0354
  Mol weight: 135.19

Reactions:
  S-Adenosyl-L-homocysteine + H2O <=> Adenosine + this compound (R00192, EC 3.13.2.1)
  S-Adenosyl-L-methionine + this compound <=> S-Adenosyl-L-homocysteine + L-Methionine (R00650, EC 2.1.1.10)
  5-Methyltetrahydrofolate + this compound <=> Tetrahydrofolate + L-Methionine (R00946, EC 2.1.1.13)
  this compound + H2O <=> Hydrogen sulfide + Ammonia + 2-Oxobutanoate (R01283, EC 4.4.1.2)
  L-Cystathionine + H2O <=> this compound + Ammonia + Pyruvate (R01286, EC 4.4.1.13)
  O-Acetyl-L-homoserine + Hydrogen sulfide <=> this compound + Acetate (R01287, EC 2.5.1.49)
  O-Succinyl-L-homoserine + Hydrogen sulfide <=> this compound + Succinate (R01288, EC 2.5.1.48, 2.5.1.-)
  L-Serine + this compound <=> Cystathionine + H2O (R01289, EC 4.2.1.22)
  L-Serine + this compound <=> L-Cystathionine + H2O (R01290, EC 4.2.1.22)
  S-Ribosyl-L-homocysteine <=> (S)-4,5-Dihydroxypentane-2,3-dione + this compound (R01291, EC 4.4.1.21)
  L-Homocystine + 2 Glutathione <=> 2 this compound + Glutathione disulfide (R01292, EC 1.8.4.1)
  O-Acetyl-L-homoserine + Thiosulfate + Thioredoxin + H+ <=> this compound + Sulfite + Thioredoxin disulfide + Acetate (R02026)
  Betaine + this compound <=> N,N-Dimethylglycine + L-Methionine (R02821, EC 2.1.1.5)
  Dimethylsulfonioacetate + this compound <=> S-Methylthioglycolate + L-Methionine + H+ (R04153, EC 2.1.1.3)
  5-Methyltetrahydropteroyltri-L-glutamate + this compound <=> Tetrahydropteroyltri-L-glutamate + L-Methionine (R04405, EC 2.1.1.14)
  this compound <=> Hydrogen sulfide + 2-Aminobut-2-enoate (R08633, EC 4.4.1.2)
  O-Acetyl-L-serine + this compound <=> L-Cystathionine + Acetate (R10305, EC 2.5.1.134)
  S-Methyl-L-methionine + this compound <=> 2 L-Methionine (R11063, EC 2.1.1.10)
  Hydrogen sulfide + L-Aspartate 4-semialdehyde + 2 Reduced ferredoxin + 2 H+ <=> this compound + H2O + 2 Oxidized ferredoxin (R12505, EC 2.8.1.16)
  S-Inosyl-L-homocysteine + H2O <=> Inosine + this compound (R12588, EC 3.13.1.9)

Pathways:
  Cysteine and methionine metabolism (map00270)
  One carbon pool by folate (map00670)
  Sulfur metabolism (map00920)
  Metabolic pathways (map01100)
  Biosynthesis of secondary metabolites (map01110)
  Microbial metabolism in diverse environments (map01120)
  Biosynthesis of amino acids (map01230)
  Antifolate resistance (map01523)
  NOD-like receptor signaling pathway (map04621)
  Cobalamin transport and metabolism (map04980)
  Folate transport and metabolism (map04981)

Modules:
  Methionine biosynthesis, aspartate => homoserine => methionine (M00017)
  Methionine degradation (M00035)
  Cysteine biosynthesis, homocysteine + serine => cysteine (M00338)
  Cysteine biosynthesis, methionine => cysteine (M00609)

Networks:
  Methionine metabolism (nt06030)
  Folate metabolism (nt06038)

Classification:
  Compounds with biological roles > Peptides > Amino acids > Other amino acids

The compound described above: L-Homocysteine
KEGG compound C00155
Also called: L-2-Amino-4-mercaptobutyric acid; Homocysteine

Comment:
  Homocysteine (generic)

Cross-references:
  CAS: 6027-13-0
  PubChem: 3455
  ChEBI: 17588
  KNApSAcK: C00001365
  PDB-CCD: HCS[PDBj]
  J-GLOBAL: J228C
